EC 2.7.11.7: myosin-heavy-chain kinase (BRENDA) (part 1 of 3)

Protein:
- Dictyostelium discoideum, Acanthamoeba castellanii, Dictyostelium discoideum Ax-3, Bos taurus, Dictyostelium discoideum JH10 [Côté 1987, Lynch 1991, Medley 1991, Murakami 1984, Kolman 1996]
- isozyme myosin II heavy chain kinase A; Dictyostelium discoideum [Medley 1991]
- isozyme myosin II heavy chain kinase A; gene MHCK A; Dictyostelium discoideum [Kolman 1996]
- myosin I heavy chain kinase; Acanthamoeba castellanii [Hammer 1983, Brzeska 1990, Maruta 1977, Wang 1995, Brzeska 1996, Szczepanowska 1998]
- myosin II heavy chain kinase; Acanthamoeba castellanii [Côté 1981]
- the 3 isozymes MHCK A, MHCK B, and MHCK C; Dictyostelium discoideum [Yumura 2005]
- the Ca2+/calmodulin dependent heavy chain kinase has several properties in common with the family of type II calmodulin-dependent protein kinases; two myosin heavy-chain kinases: a Ca2+/calmodulin dependent and a Ca2+/calmodulin independent enzyme; Gallus gallus [Rieker 1987b]
- two heavy chain kinases: one in growth-phase cells and one in starved, developing cells; Dictyostelium discoideum [Ravid 1989]
- two heavy chain kinases: one in growth-phase cells and one in starved, developing cells; gene MHCK A; Dictyostelium discoideum [Medley 1992]
- two myosin heavy-chain kinases: a Ca2+/calmodulin dependent and a Ca2+/calmodulin independent enzyme; Gallus gallus [Rieker 1987a]
- dgkA (P34125); Dictyostelium discoideum AX3 [Ravid 1992]
- dgkA (P34125) (dgkA (P34125): gene MHCK); Dictyostelium discoideum [Ravid 1992]
- dgkA (P34125), mhkA (P42527), mhkB (P90648) (dgkA (P34125): gene MHCK, myosin heavy chain kinase; mhkA (P42527): gene MHKA or MHCKA, myosin heavy chain kinase A; mhkB (P90648): gene MHKB or MHCKB, myosin heavy chain kinase B); Dictyostelium discoideum [Boeckmann 2003]
- mhkA (P42527); Dictyostelium discoideum [Mondal 2008, Crawley 2011, Ye 2010, Yang 2015, Ye 2016]
- mhkA (P42527) (isozyme MHCK A); Dictyostelium discoideum [Russ 2005]
- mhkA (P42527) (isozyme MHCK A; isozyme MHCK A); Dictyostelium discoideum [Egelhoff 2005]
- mhkA (P42527) (myosin II heavy chain kinase MHCK A); Dictyostelium discoideum [Steimle 2002]
- mhkA (P42527), mhkB (P90648) (mhkA (P42527): MHCK A; mhkB (P90648): MHCK B); Dictyostelium discoideum [Crawley 2008]
- mhkB (P90648); Dictyostelium discoideum [Underwood 2010]
- mhkB (P90648) (MHCK B); Dictyostelium discoideum [Rico 2003]
- mhkC (O76739), mhkA (P42527), mhkB (P90648) (mhkC (O76739): gene MHCK C, myosin II heavy chain kinase C; mhkA (P42527): gene MHCK A, myosin II heavy chain kinase A; mhkB (P90648): gene MHCK B, myosin II heavy chain kinase B); Dictyostelium discoideum [Luo 2001]
- mhkC (Q8MY12); Dictyostelium discoideum AX2, Dictyostelium discoideum [Nagasaki 2002, Franklin 2010]
- mhkC (Q8MY12) (gene MHCK A; mhkC (Q8MY12): myosin II heavy chain kinase C, gene mhckC); Dictyostelium discoideum [Nagasaki 2002]
- pakB (Q869N2) (myosin I heavy chain kinase); Dictyostelium discoideum [Lee 1996, Lee 1998]
- Q93107 (purified myosin I heavy chain kinase); Acanthamoeba castellanii [Brzeska 1999, Brzeska 2001]

Reaction and mechanism:
- ATP + [myosin heavy-chain] = ADP + [myosin heavy-chain] phosphate (activation of the enzyme by autophosphorylation is necessary for full catalytic activity); Acanthamoeba castellanii [Lynch 1991]
- ATP + [myosin heavy-chain] = ADP + [myosin heavy-chain] phosphate (catalytic domain structure, modeling); Acanthamoeba castellanii [Szczepanowska 1998]
- ATP + [myosin heavy-chain] = ADP + [myosin heavy-chain] phosphate (catalytic domain: amino acid residues 31-259); Dictyostelium discoideum [Nagasaki 2002]
- ATP + [myosin heavy-chain] = ADP + [myosin heavy-chain] phosphate (enzyme contains the C-terminal WD-domain, responsible for substrate binding, the catalytic domain, and the N-terminal coiled-coil translocation domain); Dictyostelium discoideum [Rico 2003, Steimle 2002]
- ATP + [myosin heavy-chain] = ADP + [myosin heavy-chain] phosphate (major phosphorylation site: Ser8); Dictyostelium discoideum [Lee 1998]
- ATP + [myosin heavy-chain] = ADP + [myosin heavy-chain] phosphate (residues Ser627, Thr631 and Thr632 are essential for catalytic activity); Acanthamoeba castellanii [Szczepanowska 1998]

Natural substrates and products:
- C-terminal phosphorylation of myosin heavy chain is required for regulation of myosin II filament assembly, regulation mechanism; Dictyostelium discoideum [Russ 2005]
- C-terminal phosphorylation of myosin heavy chain is required for regulation of myosin II filament assembly, the 3 isozymes MHCK A, MHCK B, and MHCK C show differential localization patterns in living cells; Dictyostelium discoideum [Yumura 2005]
- MHCK A contains active RasB, and is the predominant exchange factor for RasB. RasGEF Q can bind to F-actin and has the potential to form complexes with MHCK A, overview; Dictyostelium discoideum [Mondal 2008]
- biochemical mechanism for the spatial regulation of myosin II filament disassembly acts via MHCK A activation by actin; Dictyostelium discoideum [Egelhoff 2005]
- ATP + [myosin heavy-chain] -> ADP + [myosin heavy-chain] phosphate; Dictyostelium discoideum [Underwood 2010, Crawley 2011, Ye 2010, Yang 2015]
- ATP + [myosin II heavy-chain] -> ADP + [myosin II heavy-chain] phosphate; Dictyostelium discoideum [Ye 2016]
- ATP + [myosin-heavy-chain] -> ADP + [myosin-heavy-chain]phosphate; Dictyostelium discoideum [Russ 2005, Egelhoff 2005]
- ATP + myosin heavy chain -> ADP + myosin heavy chain phosphate; Gallus gallus, Bos taurus [Rieker 1987a, Rieker 1987b, Murakami 1984]
- ATP + myosin heavy chain kinase -> ADP + myosin heavy chain kinase phosphate (increased activity during chemotaxis); Dictyostelium discoideum, Dictyostelium discoideum AX3 [Ravid 1992]
- ATP + myosin heavy chain kinase -> ADP + myosin heavy chain kinase phosphate (intramolecular autophosphorylation); Dictyostelium discoideum, Dictyostelium discoideum AX3 [Ravid 1992]
- ATP + myosin heavy-chain -> ADP + myosin heavy chain phosphate; Dictyostelium discoideum [Crawley 2008]
- ATP + myosin heavy-chain -> ADP + myosin heavy chain phosphate (role of RasGEF Q in regulating myosin II function through MHCK A, overview); Dictyostelium discoideum [Mondal 2008]
- ATP + myosin I heavy chain -> ADP + myosin I heavy chain phosphate; Acanthamoeba castellanii, Dictyostelium discoideum, Dictyostelium discoideum Ax-3 [Lynch 1991, Medley 1991, Hammer 1983, Brzeska 1990, Maruta 1977, Wang 1995, Lee 1996, Brzeska 1996, Szczepanowska 1998, Lee 1998, Brzeska 1999, Brzeska 2001]
- ATP + myosin I heavy chain -> ADP + myosin I heavy chain phosphate (increased activity during chemotaxis); Dictyostelium discoideum [Ravid 1989]
- ATP + myosin I heavy chain -> ADP + myosin I heavy chain phosphate (involved in regulation of myosin II filament assembly); Dictyostelium discoideum [Medley 1992, Ravid 1989]
- ATP + myosin I heavy chain -> ADP + myosin I heavy chain phosphate (reaction in regulatory contractile activity in Dictyostelium discoideum); Dictyostelium discoideum [Côté 1987]
- ATP + myosin II heavy chain -> ADP + myosin II heavy chain phosphate; Dictyostelium discoideum, Acanthamoeba castellanii, Dictyostelium discoideum AX2 [Medley 1991, Hammer 1983, Côté 1981, Nagasaki 2002, Luo 2001]
- ATP + myosin II heavy chain -> ADP + myosin II heavy chain phosphate (involved in regulation of myosin II filament assembly); Dictyostelium discoideum [Nagasaki 2002, Rico 2003]
- ATP + myosin II heavy chain -> ADP + myosin II heavy chain phosphate (key role in regulating myosin localization); Dictyostelium discoideum, Dictyostelium discoideum JH10 [Kolman 1996, Steimle 2002]
- ATP + myosin II heavy chain -> ADP + myosin II heavy chain phosphate (the enzymes anterior localization is dynamically regulated during chemotaxis, phagocytosis, and other polarized cell motility events via direct binding to F-actin); Dictyostelium discoideum [Steimle 2002]

Substrates and products:
- MHCK A performs autophosphorylation; Dictyostelium discoideum [Egelhoff 2005]
- enzyme contains several SH3-binding domains; Acanthamoeba castellanii [Brzeska 1999]
- enzyme possesses binding domains for the Ras-related GTP-binding proteins Cdc42 and Rac; Dictyostelium discoideum, Acanthamoeba castellanii [Lee 1996, Brzeska 1999]
- localization of autophosphorylation sites; Acanthamoeba castellanii, Dictyostelium discoideum [Brzeska 1996, Luo 2001]
- substrate specificity of the MHCK A catalytic domain: a lysine or arginine in the P+1 position on the C-terminal side of the phosphoacceptor threonine, P site, is critical for peptide substrate recognition by MHCK A. Phosphorylation by MHCK A is enhanced 2 to 4fold by basic residues in the P+2, P+3 and P+4 positions, with a strong preference for threonine as the phosphoacceptor amino acid, overview; Dictyostelium discoideum [Crawley 2008]
- substrate specificity of the MHCK B catalytic domain: a lysine or arginine in the P+1 position on the C-terminal side of the phosphoacceptor threonine, P site, is critical for peptide substrate recognition by MHCK B. Phosphorylation by MHCK B is further enhanced 8fold by a basic residue in the P+2 position, strong preference for threonine as the phosphoacceptor amino acid, overview; Dictyostelium discoideum [Crawley 2008]
- substrate specificity study; Acanthamoeba castellanii [Brzeska 1990]
- the Mg2+-ATPase activity of the substrate myosin I is increased by its phosphorylation and the binding of F-actin; Acanthamoeba castellanii [Lynch 1991, Brzeska 1990, Brzeska 1996]
- the Mg2+-ATPase activity of the substrate myosin II is inhibited in vitro by its phosphorylation; Acanthamoeba castellanii, Dictyostelium discoideum [Côté 1981, Rico 2003]
- the enzyme also exhibits ATPase and unspecific Ser/Thr protein kinase activities; Dictyostelium discoideum [Ye 2010]
- the enzyme performs autophosphorylation at Thr825; Dictyostelium discoideum [Crawley 2011]
- ATP + [myosin heavy-chain] -> ADP + [myosin heavy-chain] phosphate; Dictyostelium discoideum [Ravid 1989]
- ATP + [myosin heavy-chain] -> ADP + [myosin heavy-chain] phosphate (phosphorylation of sites within the MHC alpha-helical, coiled-coil tail by MHCK A); Dictyostelium discoideum [Ye 2010]
- ATP + [protein LMM58 heavy chain] -> ADP + [protein LMM58 heavy chain] phosphate; Dictyostelium discoideum [Ravid 1989]
- ATP + AAYKTKKKK -> ?; Dictyostelium discoideum [Yang 2015]
- ATP + AKRVSMMR -> ADP + AKRVS(-phosphate)MMR (peptide derived from myosin I heavy chain kinase amino acid residues 4-11, exchange at position 4: Ser to Ala; product: phophorylation site is Ser8); Dictyostelium discoideum [Lee 1998]
- ATP + caldesmon -> ADP + caldesmon phosphate (catalytic domain); Dictyostelium discoideum [Luo 2001]
- ATP + casein -> ADP + casein phosphate; Bos taurus [Murakami 1984]
- ATP + casein -> ADP + casein phosphate (catalytic domain, low activity); Dictyostelium discoideum [Luo 2001]
- ATP + casein -> ADP + casein phosphate (no activity); Dictyostelium discoideum [Côté 1987, Ravid 1989]
- ATP + casein -> ADP + casein phosphate (poor substrate); Acanthamoeba castellanii [Hammer 1983]
- ATP + chicken gizzard myosin light chain -> ADP + chicken gizzard myosin light chain phosphate (no activity); Gallus gallus [Rieker 1987b]
- ATP + chicken gizzard myosin light chain -> ADP + chicken gizzard myosin light chain phosphate (poor substrate); Bos taurus [Murakami 1984]
- ATP + GRGRSSVYS -> ADP + GRGRSS(-phosphate)VYS; Acanthamoeba castellanii [Wang 1995, Brzeska 1996]
- ATP + GRGRSSVYS -> ADP + GRGRSS(-phosphate)VYS (synthetic peptide with a sequence corresponding to the phosphorylation site of myosin IC); Acanthamoeba castellanii [Lynch 1991, Brzeska 1990, Szczepanowska 1998, Brzeska 1999, Brzeska 2001]
- ATP + GRSARVSTYA -> ADP + GRSARVS(-phosphate)TYA (peptide derived from Dictyostelium myosin ID); Dictyostelium discoideum [Lee 1998]
- ATP + histone 2A -> ADP + histone 2A phosphate; Acanthamoeba castellanii [Hammer 1983]
- ATP + histone 2A -> ADP + histone 2A phosphate (low activity); Dictyostelium discoideum [Côté 1987]
- ATP + histone 2A -> ADP + histone 2A phosphate (no activity); Bos taurus [Murakami 1984]
- ATP + MH1 peptide -> ADP + MH1 peeptide phosphate; Dictyostelium discoideum [Underwood 2010]
- ATP + myelin basic protein -> ?; Dictyostelium discoideum [Yang 2015, Ye 2016]
- ATP + myelin basic protein -> ADP + myelin basic protein phosphate (catalytic domain); Dictyostelium discoideum [Luo 2001]
- ATP + myosin heavy chain -> ADP + myosin heavy chain phosphate (0.7 mol phosphate per mol of heavy chain); Gallus gallus [Rieker 1987b]
- ATP + myosin heavy chain -> ADP + myosin heavy chain phosphate (best substrate: chicken intestine brush border myosin); Gallus gallus [Rieker 1987a, Rieker 1987b]
- ATP + myosin heavy chain -> ADP + myosin heavy chain phosphate (no activity with myosins from gizzard, cardiac or skeletal muscle, but active with the isolated 20 kDa gizzard myosin light chain); Bos taurus [Murakami 1984]
- ATP + myosin heavy chain -> ADP + myosin heavy chain phosphate (phosphorylates threonine residues); Gallus gallus [Rieker 1987a, Rieker 1987b]
- ATP + myosin heavy chain -> ADP + myosin heavy chain phosphate (protamine is no substrate); Bos taurus [Murakami 1984]
- ATP + myosin heavy chain -> ADP + myosin heavy chain phosphate (rabbit skeletal myosin heavy chains are phosphorylated); Gallus gallus [Rieker 1987b]
- ATP + myosin heavy chain -> ADP + myosin heavy chain phosphate (specific for myosin heavy chains, no phosphorylation of light chains); Gallus gallus, Bos taurus [Rieker 1987a, Rieker 1987b, Murakami 1984]
- ATP + myosin heavy chain -> ADP + myosin heavy chain phosphate (substrate specificity); Gallus gallus [Rieker 1987b]
- ATP + myosin heavy chain -> ADP + myosin heavy chain phosphate (substrate: bovine brain myosin); Bos taurus [Murakami 1984]
- ATP + myosin heavy chain kinase -> ADP + myosin heavy chain kinase phosphate (35 kDa trypsin fragment of the C-terminus of the maximally activated, phosphorylated enzyme is fully catalytically active and contains 2 thirds of the autophosphorylation sites of the native enzyme); Acanthamoeba castellanii [Brzeska 1996]
- ATP + myosin heavy chain kinase -> ADP + myosin heavy chain kinase phosphate (4 phosphorylation sites on each heavy chain); Dictyostelium discoideum [Ravid 1989]
- ATP + myosin heavy chain kinase -> ADP + myosin heavy chain kinase phosphate (enzyme incorporates 1 mol of phosphate per mol of enzyme); Dictyostelium discoideum [Lee 1998]
- ATP + myosin heavy chain kinase -> ADP + myosin heavy chain kinase phosphate (enzyme incorporates 2-3 mol phosphate per mol of 130 kDa subunit); Dictyostelium discoideum [Medley 1991]
- ATP + myosin heavy chain kinase -> ADP + myosin heavy chain kinase phosphate (enzyme incorporates 20 mol phosphate per mol of kinase); Dictyostelium discoideum, Dictyostelium discoideum AX3 [Ravid 1992]
- ATP + myosin heavy chain kinase -> ADP + myosin heavy chain kinase phosphate (enzyme incorporates 6-8 mol phosphate per mol of enzyme); Acanthamoeba castellanii [Lynch 1991]
- ATP + myosin heavy chain kinase -> ADP + myosin heavy chain kinase phosphate (intermolecular autophosphorylation with vesicle-bound enzyme in absence of substrates); Acanthamoeba castellanii [Wang 1995]
- ATP + myosin heavy chain kinase -> ADP + myosin heavy chain kinase phosphate (intramolecular autophosphorylation); Dictyostelium discoideum, Acanthamoeba castellanii [Côté 1987, Medley 1992, Ravid 1989, Lynch 1991, Medley 1991, Hammer 1983, Steimle 2002]
- ATP + myosin heavy chain kinase -> ADP + myosin heavy chain kinase phosphate (leads to activation of the phosphorylation activity towards myosin I); Dictyostelium discoideum, Acanthamoeba castellanii [Côté 1987, Medley 1992, Ravid 1989, Lynch 1991, Medley 1991, Wang 1995]
- ATP + myosin heavy chain kinase -> ADP + myosin heavy chain kinase phosphate (the enzyme contains a cluster of 23 serine and threonine residues at the carboxyterminal end that might be the autophosphorylation domain); Dictyostelium discoideum, Dictyostelium discoideum AX3 [Ravid 1992]
- ATP + myosin heavy-chain -> ADP + myosin heavy chain phosphate (phosphorylation of myosin takes place at three threonine residues in the tail region by myosin II heavy chain kinases); Dictyostelium discoideum [Mondal 2008]
- ATP + myosin I heavy chain -> ADP + myosin I heavy chain phosphate (1.9 mol phosphate per mol myosin); Dictyostelium discoideum [Côté 1987]
- ATP + myosin I heavy chain -> ADP + myosin I heavy chain phosphate (10 mol phosphate per mol of kinase subunit); Dictyostelium discoideum, Dictyostelium discoideum Ax-3 [Medley 1991]
- ATP + myosin I heavy chain -> ADP + myosin I heavy chain phosphate (20 mol phosphate per mol of kinase subunit, kinetics); Dictyostelium discoideum [Ravid 1989]
- ATP + myosin I heavy chain -> ADP + myosin I heavy chain phosphate (35 kDa trypsin fragment of the C-terminus of the maximally activated, phosphorylated enzyme is fully catalytically active and contains 2 thirds of the autophosphorylation sites of the native enzyme); Acanthamoeba castellanii [Brzeska 1996]
- ATP + myosin I heavy chain -> ADP + myosin I heavy chain phosphate (4 mol phosphate per mol of myosin); Dictyostelium discoideum [Ravid 1989]
- ATP + myosin I heavy chain -> ADP + myosin I heavy chain phosphate (6-8 mol phosphate per mol of enzyme); Dictyostelium discoideum, Dictyostelium discoideum Ax-3 [Medley 1991]
- ATP + myosin I heavy chain -> ADP + myosin I heavy chain phosphate (a basic amino acid is essential on amino-terminal side of phosphorylation site, two are preferable, and a Tyr-residue is essential two residues away on the COOH-terminal side); Acanthamoeba castellanii [Brzeska 1990]
- ATP + myosin I heavy chain -> ADP + myosin I heavy chain phosphate (bovine muscle myosin is no substrate); Dictyostelium discoideum [Ravid 1989]
- ATP + myosin I heavy chain -> ADP + myosin I heavy chain phosphate (contains two myosin heavy chain kinases: one for myosin I and one for myosin II); Acanthamoeba castellanii [Hammer 1983]
- ATP + myosin I heavy chain -> ADP + myosin I heavy chain phosphate (higher activity with membrane-bound substrate myosin I); Acanthamoeba castellanii [Wang 1995]
- ATP + myosin I heavy chain -> ADP + myosin I heavy chain phosphate (incorporation of 0.9-1.0 mol phosphate per mol of heavy chain myosin); Acanthamoeba castellanii [Hammer 1983]
- ATP + myosin I heavy chain -> ADP + myosin I heavy chain phosphate (major site of phosphorylation is Ser8); Dictyostelium discoideum [Lee 1998]
- ATP + myosin I heavy chain -> ADP + myosin I heavy chain phosphate (myosin I from intestinal brush border); Acanthamoeba castellanii [Brzeska 1990]
- ATP + myosin I heavy chain -> ADP + myosin I heavy chain phosphate (myosin light chains are no substrates); Dictyostelium discoideum, Acanthamoeba castellanii [Côté 1987, Ravid 1989, Maruta 1977]
- ATP + myosin I heavy chain -> ADP + myosin I heavy chain phosphate (no substrates are human platelet myosin, ovalbumin and smooth muscle myosin from turkey); Dictyostelium discoideum [Côté 1987]
- ATP + myosin I heavy chain -> ADP + myosin I heavy chain phosphate (phosphorylates serine-residues); Acanthamoeba castellanii [Hammer 1983]
- ATP + myosin I heavy chain -> ADP + myosin I heavy chain phosphate (phosphorylates threonine residues); Dictyostelium discoideum, Acanthamoeba castellanii, Dictyostelium discoideum Ax-3 [Côté 1987, Medley 1992, Ravid 1989, Lynch 1991, Medley 1991]
- ATP + myosin I heavy chain -> ADP + myosin I heavy chain phosphate (phosphorylation of residues Thr1833 and Thr2029); Dictyostelium discoideum, Dictyostelium discoideum Ax-3 [Medley 1992, Medley 1991]
- ATP + myosin I heavy chain -> ADP + myosin I heavy chain phosphate (substrate is heavy chain of myosin IC); Acanthamoeba castellanii [Brzeska 1990, Brzeska 1999, Brzeska 2001]
- ATP + myosin I heavy chain -> ADP + myosin I heavy chain phosphate (substrate myosin IA: phosphorylation of a single threonine); Acanthamoeba castellanii [Brzeska 1990]
- ATP + myosin I heavy chain -> ADP + myosin I heavy chain phosphate (substrate: myosin IB, phosphorylation site is Ser315); Acanthamoeba castellanii [Hammer 1983, Brzeska 1990]
- ATP + myosin I heavy chain -> ADP + myosin I heavy chain phosphate (substrate: myosin IC, phosphorylation site is Ser311); Acanthamoeba castellanii [Brzeska 1990]
- ATP + myosin I heavy chain -> ADP + myosin I heavy chain phosphate (substrate: myosin ID); Dictyostelium discoideum [Lee 1996, Lee 1998]
- ATP + myosin I heavy chain -> ADP + myosin I heavy chain phosphate (substrates are heavy chains of myosin IA and IB); Acanthamoeba castellanii [Hammer 1983, Brzeska 1990, Wang 1995]
- ATP + myosin IA -> ADP + myosin IA phosphate; Acanthamoeba castellanii [Wang 1995]
- ATP + myosin IB -> ADP + myosin IB phosphate; Acanthamoeba castellanii [Wang 1995]
- ATP + myosin II heavy chain -> ADP + myosin II heavy chain phosphate; Dictyostelium discoideum [Steimle 2002]
- ATP + myosin II heavy chain -> ADP + myosin II heavy chain phosphate (catalytic domain); Dictyostelium discoideum [Luo 2001]
- ATP + myosin II heavy chain -> ADP + myosin II heavy chain phosphate (contains two myosin heavy chain kinases: one for myosin I and one for myosin II); Acanthamoeba castellanii [Hammer 1983]
- ATP + myosin II heavy chain -> ADP + myosin II heavy chain phosphate (drives filament disassembly in vitro); Dictyostelium discoideum, Dictyostelium discoideum JH10 [Rico 2003, Kolman 1996]
- ATP + myosin II heavy chain -> ADP + myosin II heavy chain phosphate (incorporation of 3 mol phosphate per mol of myosin II heavy chain, phosphorylation sites are mainly identical in vitro and in vivo); Acanthamoeba castellanii [Côté 1981]
- ATP + myosin II heavy chain -> ADP + myosin II heavy chain phosphate (isozyme MHCK B); Dictyostelium discoideum [Rico 2003]
- ATP + myosin II heavy chain -> ADP + myosin II heavy chain phosphate (myosin light chains are no substrates); Acanthamoeba castellanii [Côté 1981]
- ATP + myosin II heavy chain -> ADP + myosin II heavy chain phosphate (phosphorylates primarly threonine residues); Dictyostelium discoideum, Dictyostelium discoideum JH10 [Kolman 1996, Luo 2001]
- ATP + myosin II heavy chain -> ADP + myosin II heavy chain phosphate (phosphorylates serine residues); Acanthamoeba castellanii [Hammer 1983, Côté 1981]
- ATP + myosin II heavy chain -> ADP + myosin II heavy chain phosphate (specific isozyme A for the heavy chain of myosin II); Dictyostelium discoideum, Dictyostelium discoideum JH10 [Medley 1991, Kolman 1996]
- ATP + myosin regulatory light chain -> ADP + myosin regulatory light chain phosphate (catalytic domain); Dictyostelium discoideum [Luo 2001]
- ATP + peptide LMM58 of heavy chain -> ? (4 mol phosphate per mol, Thr-residues are phosphorylated); Dictyostelium discoideum [Ravid 1989]
- ATP + phosvitin -> ADP + phosvitin phosphate; Bos taurus [Murakami 1984]
- ATP + phosvitin -> ADP + phosvitin phosphate (low activity); Dictyostelium discoideum [Côté 1987]
- ATP + phosvitin -> ADP + phosvitin phosphate (no activity); Acanthamoeba castellanii [Hammer 1983]
- ATP + RKKFGESEKTKTKEFL -> ?; Dictyostelium discoideum [Yang 2015]
- ATP + RKKFGESEKTKTKEFL -> ? (isozyme MHCK B); Dictyostelium discoideum [Rico 2003]
- ATP + RKKFGESEKTKTKEFL -> ? (synthetic peptide MH1); Dictyostelium discoideum [Rico 2003]
- ATP + RKKFGESEKTKTKEFL-amide -> ? (catalytic domain); Dictyostelium discoideum [Luo 2001]
- ATP + RKKFGESEKTKTKEFL-amide -> ? (isozyme myosin II heavy chain kinase A); Dictyostelium discoideum [Medley 1991]
- ATP + RKKFGESEKTKTKEFL-amide -> ? (low activity); Dictyostelium discoideum [Luo 2001]
- ATP + RKKFGESEKTKTKEFL-amide -> ? (synthetic peptide MH-3); Dictyostelium discoideum [Medley 1991, Luo 2001]
- ATP + smooth muscle myosin light chain -> ADP + smooth muscle myosin light chain phosphate; Acanthamoeba castellanii [Hammer 1983]
- ATP + synthetic peptides -> ?; Dictyostelium discoideum [Medley 1991]
- ATP + synthetic peptides -> ? (peptide MH-3, corresponding to myosin II heavy chain from residues 2020 to 2035 except that Ser-2026 and Thr-2031 have been replaced by alanine); Dictyostelium discoideum [Medley 1992]
- ATP + synthetic peptides -> ? (variations in length, and number, location and kind of basic residues of the basic sequence of peptide GRGRSSVYS, overview); Acanthamoeba castellanii [Brzeska 1990]
- ATP + troponin T -> ADP + troponin T phosphate; Bos taurus [Murakami 1984]
- ATP + YAYDTRYRR -> ? (catalytic domain of the enzyme); Dictyostelium discoideum [Luo 2001]
- ATP + YAYDTRYRR -> ? (consensus sequence); Dictyostelium discoideum [Luo 2001]

References:
[Boeckmann 2003] Boeckmann, B.; Bairoch, A.; Apweiler, R.; Blatter, M.C.; Estreicher, A.; Gasteiger, E.; Martin M.J.; Michoud, K.; O'Donovan, C.; Phan, I.; Pilbout, S.; Schneider, M. The SWISS-PROT protein knowledgebase and its supplement TrEMBL (2003), Nucleic Acids Res., 31, 365-370.
[Côté 1987] Côté, G.P.; Bukiejko, U. Purification and characterization of a myosin heavy chain kinase from Dictyostelium discoideum (1987), J. Biol. Chem., 262, 1065-1072.
[Medley 1992] Medley, Q.W.; Bagshaw, W.L.; Truong, T.; Cote, G.P. Dictyostelium myosin II heavy-chain kinase A is activated by heparin, DNA and acidic phospholipids and inhibited by polylysine, polyarginine and histones (1992), Biochim. Biophys. Acta, 1175, 7-12.
[Ravid 1989] Ravid, S.; Spudich, J.A. Myosin heavy chain kinase from developed Dictyostelium cells. Purification and characterization (1989), J. Biol. Chem., 264, 15144-15150.
[Lynch 1991] Lynch, T.J.; Brzeska, H.; Baines, I.C.; Korn, E.D. Purification of myosin I and myosin I heavy chain kinase from Acanthamoeba castellanii (1991), Methods Enzymol., 196, 12-23.
[Medley 1991] Medley, Q.W.; Lee, S.F.; Cote, G.P. Purification and characterization of myosin II heavy chain kinase A from Dictyostelium (1991), Methods Enzymol., 196, 23-34.
[Hammer 1983] Hammer, J.A.; Albanesi, J.P.; Korn, E.D. Purification and characterization of a myosin I heavy chain kinase from Acanthamoeba castellanii (1983), J. Biol. Chem., 258, 10168-10175.
[Brzeska 1990] Brzeska, H.; Lynch, T.J.; Martin, B.; Corigliano-Murphy, A.; Korn, E.D. Substrate specificity of Acanthamoeba myosin I heavy chain kinase as determined with synthetic peptides (1990), J. Biol. Chem., 265, 16138-16144.
[Côté 1981] Côté, G.P.; Collins, J.H.; Korn, E.D. Identification of three phosphorylation sites on each heavy chain of Acanthamoeba myosin II (1981), J. Biol. Chem., 256, 12811-12816.
[Maruta 1977] Maruta, H.; Korn, E.D. Acanthamoeba cofactor protein is a heavy chain kinase required for actin activation of the Mg2+-ATPase activity of Acanthamoeba myosin I (1977), J. Biol. Chem., 252, 8329-8332.
[Rieker 1987a] Rieker, J.P.; Swanljung-Collins, H.; Montibeller, J.; Collins, J.H. Isolation and characterization of calmodulin-dependent myosin heavy chain kinase from intestinal brush border (1987), Methods Enzymol., 139, 105-114.
[Rieker 1987b] Rieker, J.P.; Swanljung-Collins, H.; Montibeller, J.; Collins, J.H. Purification and characterization of a calmodulin-dependent myosin heavy chain kinase from intestinal brush border (1987), J. Biol. Chem., 262, 15262-15268.
[Murakami 1984] Murakami, N.; Matsumura, S.; Kumon, A. Purification and identification of myosin heavy chain kinase from bovine brain (1984), J. Biochem., 95, 651-660.
[Nagasaki 2002] Nagasaki, A.; Itoh, G.; Yumura, S.; Uyeda, T.Q. Novel myosin heavy chain kinase involved in disassembly of myosin II filaments and efficient cleavage in mitotic dictyostelium cells (2002), Mol. Biol. Cell, 13, 4333-4342.
[Rico 2003] Rico, M.; Egelhoff, T.T. Myosin heavy chain kinase B participates in the regulation of myosin assembly into the cytoskeleton (2003), J. Cell. Biochem., 88, 521-532.
[Ravid 1992] Ravid, S.; Spudich, J.A. Membrane-bound Dictyostelium myosin heavy chain kinase: a developmentally regulated substrate-specific member of the protein kinase C family (1992), Proc. Natl. Acad. Sci. USA, 89, 5877-5881.
[Wang 1995] Wang, Z.Y.; Brzeska, H.; Baines, I.C.; Korn, E.D. Properties of Acanthamoeba myosin I heavy chain kinase bound to phospholipid vesicles (1995), J. Biol. Chem., 270, 27969-27976.
[Kolman 1996] Kolman, M.F.; Futey, L.M.; Egelhoff, T.T. Dictyostelium myosin heavy chain kinase A regulates myosin localization during growth and development (1996), J. Cell. Biol., 132, 101-109.
[Lee 1996] Lee, S.F.; Egelhoff, T.T.; Mahasneh, A.; Cote, G.P. Cloning and characterization of a Dictyostelium myosin I heavy chain kinase activated by Cdc42 and Rac (1996), J. Biol. Chem., 271, 27044-27048.
[Brzeska 1996] Brzeska, H.; Martin, B.M.; Korn, E.D. The catalytic domain of Acanthamoeba myosin I heavy chain kinase. I. Identification and characterization following tryptic cleavage of the native enzyme (1996), J. Biol. Chem., 271, 27049-27055.
[Szczepanowska 1998] Szczepanowska, J.; Ramachandran, U.; Herring, C.J.; Gruschus, J.M.; Qin, J.; Korn, E.D.; Brzeska, H. Effect of mutating the regulatory phosphoserine and conserved threonine on the activity of the expressed catalytic domain of Acanthamoeba myosin I heavy chain kinase (1998), Proc. Natl. Acad. Sci. USA, 95, 4146-4151.
[Lee 1998] Lee, S.F.; Mahasneh, A.; de la Roche, M.; Cote, G.P. Regulation of the p21-activated kinase-related Dictyostelium myosin I heavy chain kinase by autophosphorylation, acidic phospholipids, and Ca2+-calmodulin (1998), J. Biol. Chem., 273, 27911-27917.
[Brzeska 1999] Brzeska, H.; Young, R.; Knaus, U.; Korn, E.D. Myosin I heavy chain kinase: cloning of the full-length gene and acidic lipid-dependent activation by Rac and Cdc42 (1999), Proc. Natl. Acad. Sci. USA, 96, 394-399.
[Brzeska 2001] Brzeska, H.; Young, R.; Tan, C.; Szczepanowska, J.; Korn, E.D. Calmodulin-binding and autoinhibitory domains of Acanthamoeba myosin I heavy chain kinase, a p21-activated kinase (PAK) (2001), J. Biol. Chem., 276, 47468-47473.
[Luo 2001] Luo, X.; Crawley, S.W.; Steimle, P.A.; Egelhoff, T.T.; Cote, G.P. Specific phosphorylation of threonine by the Dictyostelium myosin II heavy chain kinase family (2001), J. Biol. Chem., 276, 17836-17843.
[Steimle 2002] Steimle, P.A.; Licate, L.; Cote, G.P.; Egelhoff, T.T. Lamellipodial localization of Dictyostelium myosin heavy chain kinase A is mediated via F-actin binding by the coiled-coil domain (2002), FEBS Lett., 516, 58-62.
[Russ 2005] Russ, M.; Croft, D.; Ali, O.; Martinez, R.; Steimle, P.A. Myosin heavy chain kinase A from Dictyostelium possesses a novel actin binding domain that cross-links actin filaments (2005), Biochem. J., 395, 373-383.
[Egelhoff 2005] Egelhoff, T.T.; Croft, D.; Steimle, P.A. Actin activation of myosin heavy chain kinase A in Dictyostelium: a biochemical mechanism for the spatial regulation of myosin II filament disassembly (2005), J. Biol. Chem., 280, 2879-2887.
[Yumura 2005] Yumura, S.; Yoshida, M.; Betapudi, V.; Licate, L.S.; Iwadate, Y.; Nagasaki, A.; Uyeda, T.Q.; Egelhoff, T.T. Multiple myosin II heavy chain kinases: roles in filament assembly control and proper cytokinesis in Dictyostelium (2005), Mol. Biol. Cell, 16, 4256-4266.
[Crawley 2008] Crawley, S.W.; Cote, G.P. Determinants for substrate phosphorylation by Dictyostelium myosin II heavy chain kinases A and B and eukaryotic elongation factor-2 kinase (2008), Biochim. Biophys. Acta, 1784, 908-915.
[Mondal 2008] Mondal, S.; Bakthavatsalam, D.; Steimle, P.; Gassen, B.; Rivero, F.; Noegel, A.A. Linking Ras to myosin function: RasGEF Q, a Dictyostelium exchange factor for RasB, affects myosin II functions (2008), J. Cell Biol., 181, 747-760.
[Franklin 2010] Franklin, A.; Hyatt, L.; Chowdhury, A.; Steimle, P.A. The WD-repeat domain of Dictyostelium myosin heavy chain kinase C functions in both substrate targeting and cellular localization (2010), Eukaryot. Cell, 9, 344-349.
[Underwood 2010] Underwood, J.; Greene, J.; Steimle, P.A. Identification of a new mechanism for targeting myosin II heavy chain phosphorylation by Dictyostelium myosin heavy chain kinase B (2010), BMC Res. Notes, 3, 56.
[Crawley 2011] Crawley, S.W.; Gharaei, M.S.; Ye, Q.; Yang, Y.; Raveh, B.; London, N.; Schueler-Furman, O.; Jia, Z.; Cote, G.P. Autophosphorylation activates Dictyostelium myosin II heavy chain kinase A by providing a ligand for an allosteric binding site in the alpha-kinase domain (2011), J. Biol. Chem., 286, 2607-2616.
[Ye 2010] Ye, Q.; Crawley, S.W.; Yang, Y.; Cote, G.P.; Jia, Z. Crystal structure of the alpha-kinase domain of Dictyostelium myosin heavy chain kinase A (2010), Sci. Signal., 3, ra17.
[Yang 2015] Yang, Y.; Ye, Q.; Jia, Z.; Cote, G.P. Characterization of the catalytic and nucleotide binding properties of the alpha-kinase domain of Dictyostelium myosin-II heavy chain kinase A (2015), J. Biol. Chem., 290, 23935-23946.
[Ye 2016] Ye, Q.; Yang, Y.; van Staalduinen, L.; Crawley, S.W.; Liu, L.; Brennan, S.; Cote, G.P.; Jia, Z. Structure of the Dictyostelium myosin-II heavy chain kinase A (MHCK-A) alpha-kinase domain apoenzyme reveals a novel autoinhibited conformation (2016), Sci. Rep., 6, 26634.